Regulator: NRIP1 (nuclear receptor interacting protein 1)
Species: Homo sapiens
Database: CollecTRI2
Regulator class: transcription cofactor
Content: signed links from curated resources and from text mining of abstracts (ExTRI2); counts in brackets are statements of an increase or a decrease

Activated targets (36):
- MIR99AHG (mir-99a-let-7c cluster host gene): ExTRI2; PMID 34134471
- HOXA5 (homeobox A5): ExTRI2; PMID 19862326
- SLC7A1 (solute carrier family 7 member 1): ExTRI2, TRRUST (2 up, 0 down); PMID 17056252, 16439465
- CYP2C8 (cytochrome P450 family 2 subfamily C member 8): ExTRI2; PMID 22732217
- NPY (neuropeptide Y): ExTRI2; PMID 24726835
- PDX1 (pancreatic and duodenal homeobox 1): ExTRI2; PMID 28672957
- TP53 (tumor protein p53): ExTRI2; PMID 33704619
- AREG (amphiregulin): ExTRI2; PMID 23404106, 20308529
- APC (APC regulator of Wnt signaling pathway): ExTRI2 (2 up, 0 down); PMID 24667635
- POLK (DNA polymerase kappa): ExTRI2; PMID 35800380
- MECOM (MDS1 and EVI1 complex locus): ExTRI2; PMID 33163906
- PNPLA2 (patatin like domain 2, triacylglycerol lipase): ExTRI2; PMID 21504789
- TNFAIP6 (TNF alpha induced protein 6): ExTRI2; PMID 20308529
- SNAI1 (snail family transcriptional repressor 1): ExTRI2; PMID 33957921
- RELA (RELA proto-oncogene, NF-kB subunit): ExTRI2 (4 up, 0 down); PMID 33704619, 27708240
- IGF1 (insulin like growth factor 1): ExTRI2; PMID 22566614
- PTX3 (pentraxin 3): ExTRI2; PMID 20308529
- CDKN1A (cyclin dependent kinase inhibitor 1A): ExTRI2 (2 up, 0 down); PMID 16439465, 33704619
- CCND1 (cyclin D1): ExTRI2; PMID 34707101
- UBE2I (ubiquitin conjugating enzyme E2 I): ExTRI2 (4 up, 0 down); PMID 35460552
- HAS2 (hyaluronan synthase 2): ExTRI2; PMID 20308529
- IL1B (interleukin 1 beta): ExTRI2; PMID 36421677
- CYP1A1 (cytochrome P450 family 1 subfamily A member 1): ExTRI2; PMID 11551916
- MTOR (mechanistic target of rapamycin kinase): ExTRI2; PMID 33704619
- MSH6 (mutS homolog 6): ExTRI2; PMID 34503257
- TNF (tumor necrosis factor): ExTRI2 (3 up, 0 down); PMID 28672957, 36421677
- BMAL1 (basic helix-loop-helix ARNT like 1): ExTRI2; PMID 21628546
- ACADM (acyl-CoA dehydrogenase medium chain): ExTRI2 (2 up, 0 down); PMID 22923231
- PTGS2 (prostaglandin-endoperoxide synthase 2): ExTRI2; PMID 20308529
- SEMA4D (semaphorin 4D): ExTRI2; PMID 33957921
- MSH2 (mutS homolog 2): ExTRI2; PMID 34503257
- IL6 (interleukin 6): ExTRI2 (3 up, 0 down); PMID 28672957, 36421677
- LCOR (ligand dependent nuclear receptor corepressor): ExTRI2; PMID 28414308
- GLB1 (galactosidase beta 1): ExTRI2; PMID 9806358
- PGR (progesterone receptor): ExTRI2; PMID 34707101, 23404106
- MIA2 (MIA SH3 domain ER export factor 2): ExTRI2; PMID 35812061

Repressed targets (60):
- ABCA1 (ATP binding cassette subfamily A member 1): ExTRI2 (0 up, 3 down); PMID 25616132, 25528964
- ABCG1 (ATP binding cassette subfamily G member 1): ExTRI2; PMID 25528964
- ADIPOQ (adiponectin, C1Q and collagen domain containing): ExTRI2 (1 up, 3 down); PMID 21872658, 26020766, 22934550
- APOA1 (apolipoprotein A1): ExTRI2 (0 up, 2 down); PMID 9535920
- AR (androgen receptor): ExTRI2 (0 up, 4 down); PMID 16527872, 21331774
- BCL2 (BCL2 apoptosis regulator): ExTRI2; PMID 24785256, 17655826
- CCNB2 (cyclin B2): ExTRI2; PMID 20410059
- CCNE1 (cyclin E1): ExTRI2; PMID 20410059
- CDH1 (cadherin 1): ExTRI2; PMID 33957921
- CIDEA (cell death inducing DFFA like effector a): ExTRI2 (1 up, 2 down); PMID 18794372, 25576051, 21193034
- CITED1 (Cbp/p300 interacting transactivator with ED-rich tail 1): ExTRI2; PMID 24479876
- CPT1B (carnitine palmitoyltransferase 1B): ExTRI2 (0 up, 3 down); PMID 22923231, 16227589
- CRABP1 (cellular retinoic acid binding protein 1): ExTRI2 (0 up, 4 down); PMID 15130509, 19778926, 21868449, 27830504
- CTNNB1 (catenin beta 1): ExTRI2 (1 up, 1 down); PMID 24667635, 34218653
- CYP17A1 (cytochrome P450 family 17 subfamily A member 1): ExTRI2; PMID 12782406
- CYP7A1 (cytochrome P450 family 7 subfamily A member 1): ExTRI2; PMID 10809780
- E2F1 (E2F transcription factor 1): ExTRI2 (0 up, 2 down); PMID 34075570, 34357568, 20410059
- EPAS1 (endothelial PAS domain protein 1): ExTRI2; PMID 35501580
- EPSTI1 (epithelial stromal interaction 1): ExTRI2; PMID 24479876
- ESR1 (estrogen receptor 1): ExTRI2 (3 up, 3 down); PMID 15632153, 25391428, 34707101, 25218501, 9806358, 30662624, 26213846, 25145671 and 2 more
- ESR2 (estrogen receptor 2): ExTRI2; PMID 23885094
- ESRRA (estrogen related receptor alpha): ExTRI2; PMID 22503866
- FGF21 (fibroblast growth factor 21): ExTRI2; PMID 22923231
- G6PD (glucose-6-phosphate dehydrogenase): ExTRI2; PMID 35806424
- HSF1 (heat shock transcription factor 1): ExTRI2 (0 up, 2 down); PMID 29233969
- IGF1R (insulin like growth factor 1 receptor): ExTRI2; PMID 29028222
- LGALS4 (galectin 4): ExTRI2; PMID 9774688
- MIR125B2 (microRNA 125b-2): ExTRI2; PMID 34134471
- MIR99A (microRNA 99a): ExTRI2; PMID 34134471
- MIRLET7C (microRNA let-7c): ExTRI2; PMID 34134471
- NANOG (Nanog homeobox): ExTRI2; PMID 24489122
- NR1H3 (nuclear receptor subfamily 1 group H member 3): ExTRI2; PMID 10809780, 10022764
- NR2C1 (nuclear receptor subfamily 2 group C member 1): ExTRI2; PMID 9774688, 17389641
- NR3C1 (nuclear receptor subfamily 3 group C member 1): ExTRI2 (0 up, 3 down); PMID 11266503, 12773562, 10364267, 10659697
- NR5A1 (nuclear receptor subfamily 5 group A member 1): ExTRI2; PMID 12782406
- PAX6 (paired box 6): ExTRI2; PMID 26372689
- PIAS1 (protein inhibitor of activated STAT 1): ExTRI2 (1 up, 1 down); PMID 35460552
- PKM (pyruvate kinase M1/2): ExTRI2; PMID 36851875
- POU1F1 (POU class 1 homeobox 1): ExTRI2 (1 up, 1 down); PMID 9259323, 10379892
- POU5F1 (POU class 5 homeobox 1): ExTRI2 (0 up, 2 down); PMID 18682553, 24489122
- PPARA (peroxisome proliferator activated receptor alpha): ExTRI2, GOA (0 up, 2 down); PMID 15001550, 27357657
- PPARD (peroxisome proliferator activated receptor delta): GOA; PMID 15001550
- PPARG (peroxisome proliferator activated receptor gamma): ExTRI2 (0 up, 2 down); PMID 26921464, 27614112
- PPARGC1A (PPARG coactivator 1 alpha): ExTRI2 (0 up, 2 down); PMID 24698981, 18662766
- PRL (prolactin): ExTRI2; PMID 10379892
- PROS1 (protein S): ExTRI2; PMID 20200160
- PTGDS (prostaglandin D2 synthase): ExTRI2; PMID 22923471
- RARA (retinoic acid receptor alpha): ExTRI2; PMID 28483913
- SIRT3 (sirtuin 3): ExTRI2 (0 up, 7 down); PMID 27614093
- SLC27A1 (solute carrier family 27 member 1): ExTRI2 (0 up, 2 down); PMID 22923231
- SLC2A3 (solute carrier family 2 member 3): ExTRI2; PMID 35501580
- SOX9 (SRY-box transcription factor 9): ExTRI2; PMID 34206767
- SREBF1 (sterol regulatory element binding transcription factor 1): ExTRI2; PMID 27545894
- STAR (steroidogenic acute regulatory protein): ExTRI2 (0 up, 2 down); PMID 11459805
- TAS2R64P (taste 2 receptor member 64, pseudogene): ExTRI2; PMID 19401155
- TBX1 (T-box transcription factor 1): ExTRI2; PMID 24479876
- THRA (thyroid hormone receptor alpha): ExTRI2; PMID 16439465
- TMEM26 (transmembrane protein 26): ExTRI2; PMID 24479876
- TNFRSF9 (TNF receptor superfamily member 9): ExTRI2; PMID 24479876
- UCP1 (uncoupling protein 1): ExTRI2 (2 up, 11 down); PMID 25576051, 20205832, 17456798, 17972916, 17093294, 37482187, 21193034, 31882939 and 4 more

Targets with no sign in the literature, given a negative sign by the database's default rules (13):
- FABP3 (fatty acid binding protein 3): ExTRI2; PMID 24479876
- STAT5A (signal transducer and activator of transcription 5A): ExTRI2; PMID 23404106
- CTBP2 (C-terminal binding protein 2): ExTRI2; PMID 35113002
- PBX3 (PBX homeobox 3): ExTRI2; PMID 35646117
- APP (amyloid beta precursor protein): ExTRI2; PMID 27614112
- GSK3B (glycogen synthase kinase 3 beta): ExTRI2; PMID 27614112
- MIR2115 (microRNA 2115): ExTRI2; PMID 33061608
- AHR (aryl hydrocarbon receptor): ExTRI2; PMID 10428779
- BACE1 (beta-secretase 1): ExTRI2; PMID 27614112
- ESRRB (estrogen related receptor beta): ExTRI2; PMID 17389641
- ARNT (aryl hydrocarbon receptor nuclear translocator): ExTRI2; PMID 10428779
- ABCD1 (ATP binding cassette subfamily D member 1): ExTRI2; PMID 34237158
- SDHB (succinate dehydrogenase complex iron sulfur subunit B): ExTRI2; PMID 16374519
